FATTY ACID OXIDATION in Cricetulus griseus (part 2 of 2)
Subsystem of iCHOv1, a genome-scale metabolic model of Cricetulus griseus. It holds 378 reactions and 58 genes.

- L-Carnitine + Tetracosapentaenoyl coenzyme A, n-3 <-> CoA + Tetracosapentaenoyl carnitine in the cytosol. Carnitine O-palmitoyltransferase, encoded by Cpt1c or Cpt1b or Cpt1a.
- Tetracosapentaenoyl carnitine [cytosol] -> Tetracosapentaenoyl carnitine [mitochondria]. Transport into the mitochondria (carnitine), encoded by Slc25a20.
- CoA + Tetracosapentaenoyl carnitine -> L-Carnitine + Tetracosapentaenoyl coenzyme A, n-3 in the mitochondria. Carnitine transferase, encoded by Cpt2.
- L-Carnitine + Tetracosapentaenoyl coenzyme A, n-6 <-> CoA + Tetracosapentaenoyl carnitine in the cytosol. Carnitine O-palmitoyltransferase, encoded by Cpt1c or Cpt1b or Cpt1a.
- Tetracosapentaenoyl carnitine [cytosol] -> Tetracosapentaenoyl carnitine [mitochondria]. Transport into the mitochondria (carnitine), encoded by Slc25a20.
- CoA + Tetracosapentaenoyl carnitine -> L-Carnitine + Tetracosapentaenoyl coenzyme A, n-6 in the mitochondria. Carnitine transferase, encoded by Cpt2.
- L-Carnitine + Tetracosatetraenoyl coenzyme A <-> CoA + Tetracosatetraenoyl carnitine in the cytosol. Carnitine O-palmitoyltransferase, encoded by Cpt1c or Cpt1b or Cpt1a.
- Tetracosatetraenoyl carnitine [cytosol] -> Tetracosatetraenoyl carnitine [mitochondria]. Transport into the mitochondria (carnitine), encoded by Slc25a20.
- CoA + Tetracosatetraenoyl carnitine -> L-Carnitine + Tetracosatetraenoyl coenzyme A in the mitochondria. Carnitine transferase, encoded by Cpt2.
- L-Carnitine + Timnodonyl coenzyme A <-> CoA + Timnodonyl carnitine in the cytosol. Carnitine O-palmitoyltransferase, encoded by Cpt1b or Cpt1a or Cpt1c.
- Timnodonyl carnitine [cytosol] -> Timnodonyl carnitine [mitochondria]. Transport into the mitochondria (carnitine), encoded by Slc25a20.
- CoA + Timnodonyl carnitine -> L-Carnitine + Timnodonyl coenzyme A in the mitochondria. Carnitine transferase, encoded by Cpt2.
- L-Carnitine + Malonyl CoA <-> Malonyl-Carnitin + CoA in the cytosol. Palmitoyl-CoA:L-carnitine O-palmitoyltransferase Fatty acid metabolism EC:2.3.1.21, no gene assigned.
- L-Carnitine + Tetradecanoyl-CoA (n-C14:0CoA) <-> CoA + Tetradecanoyl carnitine in the cytosol. Carnitine O-palmitoyltransferase, encoded by Cpt1a or Cpt1c or Cpt1b.
- Tetradecanoyl carnitine [cytosol] -> Tetradecanoyl carnitine [mitochondria]. Transport into the mitochondria (carnitine), encoded by Slc25a20.
- CoA + Tetradecanoyl carnitine -> L-Carnitine + Tetradecanoyl-CoA (n-C14:0CoA) in the mitochondria. Carnitine transferase, encoded by Cpt2.
- ATP + CoA + Dihomo-gamma-linolenic acid (n-6) -> AMP + Dihomo-gamma-linolenyl coenzyme A + Diphosphate in the cytosol. Fatty-acid--CoA ligase, encoded by Acsl1 or Acsl3 or Acsl4 or Acsl5 or Acsl6.
- Trans-2-cis,cis,cis-8,11,14-eicosatetraenoyl-CoA + H+ + NADPH <-> Dihomo-gamma-linolenyl coenzyme A + NADP+ in the cytosol. RE3104, no gene assigned.
- Dihomo-gamma-linolenyl coenzyme A + H+ + Malonyl CoA -> 3-oxo-docosa-cis,cis,cis-10,13,16-trienoyl-CoA + CO2 + CoA in the cytosol. RE3165, no gene assigned.
- 3-oxo-docosa-cis,cis,cis-10,13,16-trienoyl-CoA + H+ + NADPH <-> 3(S)-hydroxy-10,13,16-all-cis-docosatrienoyl-CoA + NADP+ in the cytosol. RE3166, no gene assigned.
- 3(S)-hydroxy-10,13,16-all-cis-docosatrienoyl-CoA <-> Trans,cis,cis,cis-2,10,13,16-docosatetraenoyl-CoA + H2O in the cytosol. RE3167, no gene assigned.
- Trans,cis,cis,cis-2,10,13,16-docosatetraenoyl-CoA + H+ + NADPH <-> Cis,cis,cis-10,13,16-docosatrienoyl-CoA + NADP+ in the cytosol. RE3168, no gene assigned.
- Arachidonic acid + ATP + CoA -> AMP + C20:4-CoA + Diphosphate in the cytosol. Fatty-acid--CoA ligase (EC 6.2.1.15), encoded by Acsl1 or Acsl3 or Acsl4 or Acsl5 or Acsl6 or Acsbg1 or Slc27a6.
- C20:4-CoA + H+ + Malonyl CoA -> 3-oxo-docosa-7,10,13,16-all-cis-tetraenoyl-CoA + CO2 + CoA in the cytosol. RE3151, no gene assigned.
- 3-oxo-docosa-7,10,13,16-all-cis-tetraenoyl-CoA + H+ + NADPH <-> 3(S)-hydroxy-docosa-7,10,13,16-all-cis-tetraenoyl-CoA + NADP+ in the cytosol. RE3152, no gene assigned.
- 3(S)-hydroxy-docosa-7,10,13,16-all-cis-tetraenoyl-CoA <-> 2E,7Z,10Z,13Z,16Z-docosapentaenoyl-CoA + H2O in the cytosol. RE3153, no gene assigned.
- ATP + CoA + Eicosatetranoic acid -> AMP + Eicosatetranoyl coenzyme A + Diphosphate in the cytosol. Fatty-acid--CoA ligase, encoded by Acsl1 or Acsl3 or Acsl4 or Acsl5 or Acsl6 or Acsbg1 or Slc27a6.
- Eicosa-2E,8Z,11Z,14Z,17Z-pentaenoyl-CoA + H+ + NADPH <-> Eicosatetranoyl coenzyme A + NADP+ in the cytosol. RE3106, no gene assigned.
- Eicosatetranoyl coenzyme A + H+ + Malonyl CoA -> 3-oxo-docosa-10,13,16,19-all-cis-tetraenoyl-CoA + CO2 + CoA in the cytosol. RE3170, no gene assigned.
- 3-oxo-docosa-10,13,16,19-all-cis-tetraenoyl-CoA + H+ + NADPH <-> 3(S)-hydroxy-docosa-10,13,16,19-all-cis-tetraenoyl-CoA + NADP+ in the cytosol. RE3171, no gene assigned.
- 3(S)-hydroxy-docosa-10,13,16,19-all-cis-tetraenoyl-CoA <-> Trans,cis,cis,cis,cis-2,10,13,16,19-docosapentaenoyl-CoA + H2O in the cytosol. RE3172, no gene assigned.
- Trans,cis,cis,cis,cis-2,10,13,16,19-docosapentaenoyl-CoA + H+ + NADPH <-> All-cis-10,13,16,19-docosatetraenoyl-CoA + NADP+ in the cytosol. RE3169, no gene assigned.
- All-cis-10,13,16,19-docosatetraenoyl-CoA + H+ + Malonyl CoA -> 3-oxo-tetracosa-12,15,18,21-all-cis-tetraenoyl-CoA + CO2 + CoA in the cytosol. RE3174, no gene assigned.
- 3-oxo-tetracosa-12,15,18,21-all-cis-tetraenoyl-CoA + H+ + NADPH <-> 3(S)-hydroxy-tetracosa-12,15,18,21-all-cis-tetraenoyl-CoA + NADP+ in the cytosol. RE3175, no gene assigned.
- 3(S)-hydroxy-tetracosa-12,15,18,21-all-cis-tetraenoyl-CoA <-> Trans,cis,cis,cis,cis-2,12,15,18,21-tetracosapentaenoyl-CoA + H2O in the cytosol. RE3176, no gene assigned.
- Trans,cis,cis,cis,cis-2,12,15,18,21-tetracosapentaenoyl-CoA + H+ + NADPH <-> All-cis-12,15,18,21-tetracosatetraenoyl-CoA + NADP+ in the cytosol. RE3173, no gene assigned.
- 3-oxo-tetracosa-9,12,15,18-all-cis-tetraenoyl-CoA + H+ + NADPH <-> 3(S)-hydroxy-tetracosa-12,15,18,21-all-cis-tetraenoyl-CoA + NADP+ in the cytosol. RE3154, no gene assigned.
- 3(S)-hydroxy-tetracosa-12,15,18,21-all-cis-tetraenoyl-CoA <-> 2-trans-9,12,15,18-all-cis-tetracosapentaenoyl-CoA + H2O in the cytosol. RE3155, no gene assigned.
- 2-trans-9,12,15,18-all-cis-tetracosapentaenoyl-CoA + H+ + NADPH <-> Tetracosa-9,12,15,18-all-cis-tetraenoyl-CoA + NADP+ in the cytosol. RE3150, no gene assigned.
- ATP + CoA + Timnodonic acid C20:5, n-3 -> AMP + Diphosphate + Timnodonyl coenzyme A in the cytosol. Fatty-acid--CoA ligase, encoded by Acsl1 or Acsl3 or Acsl4 or Acsl6 or Acsbg1.
- H+ + Malonyl CoA + Timnodonyl coenzyme A -> 3-oxo-docosa-7,10,13,16,19-all-cis-pentaenoyl-CoA + CO2 + CoA in the cytosol. RE3120, no gene assigned.
- 3-oxo-docosa-7,10,13,16,19-all-cis-pentaenoyl-CoA + H+ + NADPH <-> 3(S)-hydroxy-docosa-7,10,13,16,19-all-cis-pentaenoyl-CoA + NADP+ in the cytosol. RE3121, no gene assigned.
- 3(S)-hydroxy-docosa-7,10,13,16,19-all-cis-pentaenoyl-CoA <-> 2-trans-7,10,13,16,19-all-cis-docosahexaenoyl-CoA + H2O in the cytosol. RE3122, no gene assigned.
- 2-trans-7,10,13,16,19-all-cis-docosahexaenoyl-CoA + H+ + NADPH <-> Clupanodonyl CoA + NADP+ in the cytosol. RE3119, no gene assigned.
- Clupanodonyl CoA + H+ + Malonyl CoA -> 3-oxo-all-cis-6,9,12,15,18-tetracosapentaenoyl-CoA + CO2 + CoA in the cytosol. RE3124, no gene assigned.
- 3-oxo-all-cis-6,9,12,15,18-tetracosapentaenoyl-CoA + H+ + NADPH <-> 3(S)-hydroxy-tetracosa-9,12,15,18,21-all-cis-pentaenoyl-CoA + NADP+ in the cytosol. RE3125, no gene assigned.
- 3(S)-hydroxy-tetracosa-9,12,15,18,21-all-cis-pentaenoyl-CoA <-> 2-trans-9,12,15,18,21-all-cis-tetracosahexaenoyl-CoA + H2O in the cytosol. RE3126, no gene assigned.
- 2-trans-9,12,15,18,21-all-cis-tetracosahexaenoyl-CoA + H+ + NADPH <-> Tetracosa-9,12,15,18,21-all-cis-pentaenoyl-CoA + NADP+ in the cytosol. RE3123, no gene assigned.
- ATP + CoA + Phytanic acid -> AMP + Phytanoyl-CoA(4-) + Diphosphate in the cytosol. Fatty-acid--CoA ligase (EC 6.2.1.24), encoded by Slc27a2.
- Adrenic acid + ATP + CoA -> Adrenyl coenzyme A + AMP + Diphosphate in the cytosol. Fatty-acid--CoA ligase, encoded by Slc27a1 or Slc27a2 or Slc27a3 or Slc27a4 or Slc27a5 or Slc27a6.
- ATP + CoA + Docosa-4,7,10,13,16-pentaenoic acid (n-6) -> AMP + Docosa-4,7,10,13,16-pentaenoyl coenzyme A + Diphosphate in the cytosol. Fatty-acid--CoA ligase, encoded by Slc27a1 or Slc27a2 or Slc27a3 or Slc27a4 or Slc27a5 or Slc27a6.
- ATP + Clupanodonic acid + CoA -> AMP + Clupanodonyl CoA + Diphosphate in the cytosol. Fatty-acid--CoA ligase, encoded by Slc27a1 or Slc27a2 or Slc27a3 or Slc27a4 or Slc27a5 or Slc27a6.
- ATP + CoA + Cervonic acid, C22:6 n-3 -> AMP + Cervonyl coenzyme A + Diphosphate in the cytosol. Fatty-acid--CoA ligase, encoded by Acsl1 or Acsl3 or Acsl4 or Acsl5 or Acsl6 or Acsbg1.
- ATP + CoA + Lignoceric acid -> AMP + Lignocericyl coenzyme A + Diphosphate in the cytosol. Fatty-acid--CoA ligase, encoded by Acsl1 or Acsl5 or Acsl6 or Slc27a1 or Slc27a2 or Slc27a3 or Slc27a4 or Slc27a5 or Slc27a6.
- ATP + CoA + Nervonic acid -> AMP + Nervonyl coenzyme A + Diphosphate in the cytosol. Fatty-acid--CoA ligase, encoded by Acsbg1.
- ATP + CoA + Tetracosatetraenoic acid n-6 -> AMP + Diphosphate + Tetracosatetraenoyl coenzyme A in the cytosol. Fatty-acid--CoA ligase, encoded by Slc27a1 or Slc27a2 or Slc27a3 or Slc27a4 or Slc27a5 or Slc27a6.
- ATP + CoA + Tetracosapentaenoic acid, n-6 -> AMP + Diphosphate + Tetracosapentaenoyl coenzyme A, n-6 in the cytosol. Fatty-acid--CoA ligase, encoded by Slc27a1 or Slc27a2 or Slc27a3 or Slc27a4 or Slc27a5 or Slc27a6.
- ATP + CoA + Tetracosapentaenoic acid, n-3 -> AMP + Diphosphate + Tetracosapentaenoyl coenzyme A, n-3 in the cytosol. Fatty-acid--CoA ligase, encoded by Slc27a1 or Slc27a2 or Slc27a3 or Slc27a4 or Slc27a5 or Slc27a6.
- ATP + CoA + Tetracosahexaenoic acid, n-3 -> AMP + Diphosphate + Tetracosahexaenoyl coenzyme A in the cytosol. Fatty-acid--CoA ligase, encoded by Slc27a1 or Slc27a2 or Slc27a3 or Slc27a4 or Slc27a5 or Slc27a6.
- ATP + CoA + Hexacosanoate n C260 <-> AMP + Hexacosanoyl CoA n C260CoA + Diphosphate in the cytosol. Fatty-acid--CoA ligase (n-C26:0), encoded by Slc27a1 or Slc27a2 or Slc27a3 or Slc27a4 or Slc27a5 or Slc27a6.
- ATP + Butyrate (n-C4:0) + CoA -> AMP + Butanoyl-CoA + Diphosphate in the mitochondria. Fatty-acid--CoA ligase (butanoate), mitochondrial (EC 6.2.1.2), encoded by LOC100767739 or LOC100755056 or Acsm3.
- ATP + CoA + Octanoate (n-C8:0) -> AMP + Octanoyl-CoA (n-C8:0CoA) + Diphosphate in the cytosol. Fatty-acid--CoA ligase (octanoate) (EC 6.2.1.3), encoded by Acsl1 or Acsl3.
- Dodecanoyl-ACP (n-C12:0ACP) + H2O -> Acyl carrier protein + Dodecanoate (n-C12:0) + H+ in the cytosol. Fatty-acyl-ACP hydrolase (EC 3.1.2.21), encoded by Fasn or Olah.
- Acyl carrier protein + Acetyl-CoA <-> Acetyl-ACP + CoA in the cytosol. Acetyl-CoA ACP transacylase (EC 2.3.1.180, 2.3.1.85, 2.3.1.86, 2.3.1.179, 2.3.1.-, 2.3.1.38, 2.3.1.41), encoded by Fasn.
- Acyl carrier protein + Malonyl CoA <-> CoA + Malonyl-[acyl-carrier protein] in the cytosol. Malonyl-CoA-ACP transacylase (EC 2.3.1.85, 2.3.1.86, 2.3.1.0, 2.3.1.39, 2.3.1.-), encoded by Fasn.
- H2O + Myristoyl-ACP (n-C14:0ACP) -> Acyl carrier protein + H+ + Tetradecanoate (n-C14:0) in the cytosol. Fatty-acyl-ACP hydrolase (EC 3.1.2.14), encoded by Fasn.
- ATP + CoA + Tetradecanoate (n-C14:0) -> AMP + Diphosphate + Tetradecanoyl-CoA (n-C14:0CoA) in the cytosol. Fatty acid  CoA ligase  tetradecanoate, encoded by Acsl3.
- H2O + Cis-tetradec-7-enoyl-[acyl-carrier protein] (n-C14:1) -> Acyl carrier protein + H+ + Tetradecenoate (n-C14:1) in the cytosol. Fatty-acyl-ACP hydrolase (EC 3.1.2.14), encoded by Fasn.
- H2O + Palmitoyl-ACP (n-C16:0ACP) -> Acyl carrier protein + H+ + Hexadecanoate (n-C16:0) in the cytosol. Fatty-acyl-ACP hydrolase (EC 3.1.2.14), encoded by Fasn.
- ATP + CoA + Hexadecanoate (n-C16:0) -> AMP + Palmitoyl-CoA (n-C16:0CoA) + Diphosphate in the cytosol. Fatty acid  CoA ligase  hexadecanoate (EC 6.2.1.3), encoded by Acsl1 or Acsl3 or Acsl4 or Acsl5 or Acsl6 or Slc27a1 or Slc27a2 or Slc27a3 or Slc27a4 or Acsbg1.
- H2O + Cis-hexadec-9-enoyl-[acyl-carrier protein] (n-C16:1) -> Acyl carrier protein + H+ + Hexadecenoate (n-C16:1) in the cytosol. Fatty-acyl-ACP hydrolase (EC 3.1.2.14), encoded by Fasn.
- ATP + CoA + Hexadecenoate (n-C16:1) <-> AMP + Hexadecenoyl-CoA (n-C16:1CoA) + Diphosphate in the cytosol. Fatty acid  CoA ligase  hexadecenoate, encoded by Acsl1 or Acsl3 or Acsl4 or Acsl5 or Acsl6.
- ATP + CoA + Hexadecenoate (n-C16:1) -> AMP + Trans-Hexadec-2-enoyl-CoA + Diphosphate in the cytosol. EC:6.2.1.3, no gene assigned.
- H2O + Octadecanoyl-ACP (n-C18:0ACP) -> Acyl carrier protein + H+ + Octadecanoate (n-C18:0) in the cytosol. Fatty acyl ACP hydrolase (EC 3.1.2.14), encoded by Fasn.
- ATP + CoA + Octadecanoate (n-C18:0) -> AMP + Diphosphate + Stearoyl-CoA (n-C18:0CoA) in the cytosol. Fatty acid  CoA ligase  octadecanoate (EC 6.2.1.3), encoded by Acsl1 or Acsl3 or Acsl4 or Acsl5 or Acsl6 or Acsbg1.
- H2O + Cis-octadec-11-enoyl-[acyl-carrier protein] (n-C18:1) -> Acyl carrier protein + H+ + Octadecenoate (n-C18:1) in the cytosol. Fatty acyl ACP hydrolase (EC 3.1.2.14), encoded by Fasn.
- ATP + CoA + Octadecenoate (n-C18:1) -> AMP + Octadecenoyl-CoA (n-C18:1CoA) + Diphosphate in the cytosol. Fatty acid  CoA ligase  octadecenoate, encoded by Acsl1 or Acsl3 or Acsl4 or Acsl5 or Acsl6 or Acsbg1 or Slc27a1 or Slc27a3 or Slc27a6.
- H2O + Linoleic acid ACP (all cis) -> Acyl carrier protein + H+ + Linoleic acid (all cis C18:2) n-6 in the cytosol. Fatty-acyl-ACP hydrolase, encoded by Fasn.
- ATP + CoA + Linoleic acid (all cis C18:2) n-6 -> AMP + Linoleic coenzyme A + Diphosphate in the cytosol. Linoleic acid:CoA ligase (AMP-forming) (EC 6.2.1.3), encoded by Acsl1 or Acsl3 or Acsl4 or Acsl5 or Acsl6 or Acsbg1.
- H+ + Linoleic coenzyme A + Malonyl CoA -> 3-oxoeicosa-cis,cis-11,14-dienoyl-CoA + CO2 + CoA in the cytosol. RE3161, no gene assigned.
- 3-oxoeicosa-cis,cis-11,14-dienoyl-CoA + H+ + NADPH <-> (3S)-hydroxy-eicosa-cis,cis-11,14-dienoyl-CoA + NADP+ in the cytosol. RE3162, no gene assigned.
- (3S)-hydroxy-eicosa-cis,cis-11,14-dienoyl-CoA <-> Trans,cis,cis-2,11,14-eicosatrienoyl-CoA + H2O in the cytosol. RE3163, no gene assigned.
- Trans,cis,cis-2,11,14-eicosatrienoyl-CoA + H+ + NADPH <-> Cis,cis-11,14-eicosadienoyl-CoA + NADP+ in the cytosol. RE3164, no gene assigned.
- H2O + Linoelaidic acid ACP (all trans) -> Acyl carrier protein + H+ + Linoelaidic acid (all trans C18:2) in the cytosol. Fatty-acyl-ACP hydrolase, encoded by Fasn.
- ATP + CoA + Linoelaidic acid (all trans C18:2) -> AMP + Linoelaidyl coenzyme A + Diphosphate in the cytosol. Fatty-acid--CoA ligase, encoded by Acsl1 or Acsl3 or Acsl4 or Acsl5 or Acsl6 or Acsbg1.
- H2O + Octadecynoyl ACP n C182ACP -> Acyl carrier protein + H+ + Octadecadienoate n C182 in the cytosol. Fatty acyl ACP hydrolase, encoded by Fasn.
- ATP + CoA + Pentadecanoate C150 -> AMP + Diphosphate + Pentadecanoyl Coenzyme A in the cytosol. Fatty-acid--CoA ligase, encoded by Acsl1 or Acsl3 or Acsl4 or Acsl5 or Acsl6.
- ATP + CoA + Heptadecanoate C170 -> AMP + Heptadecanoyl coa + Diphosphate in the cytosol. Fatty-acid--CoA ligase, encoded by Acsl1 or Acsl3 or Acsl4 or Acsl5 or Acsl6.
- ATP + CoA + Vaccenic acid -> AMP + Diphosphate + Vaccenyl coenzyme A in the cytosol. Fatty-acid--CoA ligase, encoded by Acsl1 or Acsl3 or Acsl4 or Acsl5 or Acsl6 or Acsbg1 or Slc27a1 or Slc27a3 or Slc27a6.
- ATP + CoA + Elaidic acid -> AMP + Trans-Octadec-2-enoyl-CoA + Diphosphate in the cytosol. Fatty-acid--CoA ligase, encoded by Acsl1 or Acsl3 or Acsl4 or Acsl5 or Acsl6 or Acsbg1 or Slc27a1 or Slc27a3 or Slc27a6.
- ATP + CoA + Gamma-linolenic acid -> AMP + Gamma-linolenoyl-CoA + Diphosphate in the cytosol. Gamma-Linolenic acid:CoA ligase (AMP-forming), encoded by Acsl1 or Acsl3 or Acsl4 or Acsl5 or Acsl6 or Acsbg1.
- H+ + Gamma-linolenoyl-CoA + Malonyl CoA -> 3-oxo-dihomo-gama-linolenoyl-CoA + CO2 + CoA in the cytosol. RE3103, no gene assigned.
- ATP + CoA + Alpha-Linolenic acid, C18:3, n-3 -> AMP + Alpha-Linolenoyl-CoA + Diphosphate in the cytosol. Alpha-Linolenic acid:CoA ligase (AMP-forming) (EC 6.2.1.3), encoded by Acsl1 or Acsl3 or Acsl4 or Acsl5 or Acsl6 or Acsbg1.
- ATP + CoA + Stearidonic acid C18:4, n-3 <-> AMP + Diphosphate + Stearidonyl coenzyme A in the cytosol. Fatty-acid--CoA ligase, encoded by Acsl1 or Acsl3 or Acsl4 or Acsl5 or Acsl6.
- H+ + Malonyl CoA + Stearidonyl coenzyme A -> 3-keto-eicosa-8,11,14,17-all-cis-tetraenoyl-CoA + CO2 + CoA in the cytosol. RE3110, no gene assigned.
- 3-keto-eicosa-8,11,14,17-all-cis-tetraenoyl-CoA + H+ + NADPH <-> 3(S)-hydroxy-all-cis-8,11,14,17-eicosatetraenoyl-CoA + NADP+ in the cytosol. RE3112, no gene assigned.
- 3(S)-hydroxy-all-cis-8,11,14,17-eicosatetraenoyl-CoA <-> Eicosa-2E,8Z,11Z,14Z,17Z-pentaenoyl-CoA + H2O in the cytosol. RE3113, no gene assigned.
- Arachidic acid + ATP + CoA -> AMP + Arachidyl coenzyme A + Diphosphate in the cytosol. Fatty-acid--CoA ligase, encoded by Acsl1 or Acsl3 or Acsl4 or Acsl5 or Acsl6.
- CoA + H2O + Gamma-linolenoyl-CoA + NAD+ + O2 -> Acetyl-CoA + C16:3 fatty acyl-coa, derived from C18:3 + Hydrogen peroxide + H+ + NADH in the peroxisome/glyoxysome. Beta oxidation of long chain fatty acid, encoded by Acox1 and (Hsd17b4 or Ehhadh) and (Scp2 or LOC100753943 or LOC100754813).
- C16:3 fatty acyl-coa, derived from C18:3 + CoA + H2O + NAD+ + NADPH + O2 -> Acetyl-CoA + C14:2 fatty acyl-coa, derived from C18:3 + Hydrogen peroxide + NADH + NADP+ in the peroxisome/glyoxysome. Beta oxidation of long chain fatty acid, encoded by Acox1 and (Hsd17b4 or Ehhadh) and (Scp2 or LOC100753943 or LOC100754813) and Decr2.
- C14:2 fatty acyl-coa, derived from C18:3 + CoA + H2O + NAD+ + O2 -> Acetyl-CoA + C12:2 fatty acyl-coa, derived from C18:3 + Hydrogen peroxide + H+ + NADH in the peroxisome/glyoxysome. Beta oxidation of long chain fatty acid, encoded by Acox1 and (Hsd17b4 or Ehhadh) and (Scp2 or LOC100753943 or LOC100754813).
- C12:2 fatty acyl-coa, derived from C18:3 + CoA + H2O + NAD+ -> Acetyl-CoA + C10:1 fatty acyl-coa + H+ + NADH in the peroxisome/glyoxysome. Beta oxidation of long chain fatty acid, encoded by (Hsd17b4 or Ehhadh) and (Scp2 or LOC100753943 or LOC100754813).
- C10:1 fatty acyl-coa + CoA + H2O + NAD+ + NADPH + O2 -> Acetyl-CoA + Hydrogen peroxide + NADH + NADP+ + Octanoyl-CoA (n-C8:0CoA) in the peroxisome/glyoxysome. Beta oxidation of long chain fatty acid, encoded by Acox1 and (Hsd17b4 or Ehhadh) and (Scp2 or LOC100753943 or LOC100754813) and Decr2.
- CoA + H2O + NAD+ + O2 + Stearidonyl coenzyme A -> Acetyl-CoA + C16:4 fatty acyl-coa, derived from C18:4 + Hydrogen peroxide + H+ + NADH in the peroxisome/glyoxysome. Beta oxidation of fatty acid, encoded by Acox1 and (Hsd17b4 or Ehhadh) and (Scp2 or LOC100753943 or LOC100754813).
- C16:4 fatty acyl-coa, derived from C18:4 [peroxisome/glyoxysome] + CoA [peroxisome/glyoxysome] + H2O [peroxisome/glyoxysome] + NAD+ [peroxisome/glyoxysome] + NADPH [mitochondria] + O2 [peroxisome/glyoxysome] -> Acetyl-CoA [peroxisome/glyoxysome] + C14:3 fatty acyl-coa, derived from C18:3 [peroxisome/glyoxysome] + Hydrogen peroxide [peroxisome/glyoxysome] + NADH [peroxisome/glyoxysome] + NADP+ [peroxisome/glyoxysome]. Beta oxidation of fatty acid, encoded by Acox1 and (Hsd17b4 or Ehhadh) and (Scp2 or LOC100753943 or LOC100754813) and Decr2.
- C14:3 fatty acyl-coa, derived from C18:3 + CoA + H2O + NAD+ + O2 -> Acetyl-CoA + C12:3 fatty acyl-coa, derived from C18:3 + Hydrogen peroxide + H+ + NADH in the peroxisome/glyoxysome. Beta oxidation of fatty acid, encoded by Acox1 and (Hsd17b4 or Ehhadh) and (Scp2 or LOC100753943 or LOC100754813).
- C12:3 fatty acyl-coa, derived from C18:3 + CoA + H2O + NAD+ -> Acetyl-CoA + C10:2 fatty acyl-coa, derived from C18:3 + H+ + NADH in the peroxisome/glyoxysome. Beta oxidation of fatty acid, encoded by (Hsd17b4 or Ehhadh) and (Scp2 or LOC100753943 or LOC100754813).
- C10:2 fatty acyl-coa, derived from C18:3 + CoA + H2O + NAD+ + NADPH + O2 -> Acetyl-CoA + C8:1 fatty acyl-coa, derived from C18:3 + Hydrogen peroxide + NADH + NADP+ in the peroxisome/glyoxysome. Beta oxidation of fatty acid, encoded by Acox1 and (Hsd17b4 or Ehhadh) and (Scp2 or LOC100753943 or LOC100754813) and Decr2.
- C8:1 fatty acyl-coa, derived from C18:3 + L-Carnitine -> C8:1fatty acyl-carnitine, derived from C18:3 + CoA in the peroxisome/glyoxysome. Beta oxidation of fatty acid, encoded by Crat or Crot.
- C8:1fatty acyl-carnitine, derived from C18:3 [peroxisome/glyoxysome] -> C8:1fatty acyl-carnitine, derived from C18:3 [cytosol]. Beta oxidation of fatty acid, no gene assigned.
- C8:1fatty acyl-carnitine, derived from C18:3 [cytosol] -> C8:1fatty acyl-carnitine, derived from C18:3 [mitochondria]. Beta oxidation of fatty acid, encoded by Slc25a20.
- C8:1fatty acyl-carnitine, derived from C18:3 + CoA -> C8:1 fatty acyl-coa, derived from C18:3 + L-Carnitine in the mitochondria. C8:1 (from C18:3) transport into the mitochondria, encoded by Cpt2.
- CoA + H2O + NAD+ + Nervonyl coenzyme A + O2 -> Acetyl-CoA + C22:1 fatty acyl-coa + Hydrogen peroxide + H+ + NADH in the peroxisome/glyoxysome. Beta oxidation of long chain fatty acid, encoded by Acox1 and (Hsd17b4 or Ehhadh) and (Scp2 or LOC100753943 or LOC100754813).
- C22:1 fatty acyl-coa + CoA + H2O + NAD+ + O2 -> Acetyl-CoA + C20:1 fatty acyl-coa + Hydrogen peroxide + H+ + NADH in the peroxisome/glyoxysome. Beta oxidation of long chain fatty acid, encoded by Acox1 and (Hsd17b4 or Ehhadh) and (Scp2 or LOC100753943 or LOC100754813).
- C20:1 fatty acyl-coa + CoA + H2O + NAD+ + O2 -> Acetyl-CoA + Hydrogen peroxide + H+ + NADH + Octadecenoyl-CoA (n-C18:1CoA) in the peroxisome/glyoxysome. Beta oxidation of long chain fatty acid, encoded by Acox1 and (Hsd17b4 or Ehhadh) and (Scp2 or LOC100753943 or LOC100754813).
- CoA + H2O + NAD+ + O2 + Tetracosatetraenoyl coenzyme A -> Acetyl-CoA + Adrenyl coenzyme A + Hydrogen peroxide + H+ + NADH in the peroxisome/glyoxysome. Beta oxidation of long chain fatty acid, encoded by Acox1 and (Hsd17b4 or Ehhadh) and (Scp2 or LOC100753943 or LOC100754813).
- Adrenyl coenzyme A + CoA + H2O + NAD+ + O2 -> Acetyl-CoA + C20:4-CoA + Hydrogen peroxide + H+ + NADH in the peroxisome/glyoxysome. Beta oxidation of long chain fatty acid, encoded by Acox1 and (Hsd17b4 or Ehhadh) and (Scp2 or LOC100753943 or LOC100754813).
- C20:4-CoA + CoA + H2O + NAD+ + O2 -> Acetyl-CoA + C18:4 fatty acyl-coa + Hydrogen peroxide + H+ + NADH in the peroxisome/glyoxysome. Beta oxidation of long chain fatty acid, encoded by Acox1 and (Hsd17b4 or Ehhadh) and (Scp2 or LOC100753943 or LOC100754813).
- C18:4 fatty acyl-coa + CoA + H2O + NAD+ -> Acetyl-CoA + C16:3 fatty acyl-coa, derived from C18:3 + H+ + NADH in the peroxisome/glyoxysome. Beta oxidation of long chain fatty acid, encoded by (Hsd17b4 or Ehhadh) and (Scp2 or LOC100753943 or LOC100754813).
- C20:4-CoA + L-Carnitine -> C20:4 carnitine + CoA in the peroxisome/glyoxysome. Palmitoyl-CoA:L-carnitine O-palmitoyltransferase Fatty acid metabolism EC:2.3.1.21, no gene assigned.
- Adrenyl coenzyme A + H2O -> Adrenic acid + CoA + H+ in the peroxisome/glyoxysome. Peroxisomal acyl-CoA thioesterase (EC 3.1.2.-), encoded by LOC100761464 or LOC100773433.
- CoA + H2O + NAD+ + O2 + Tetracosapentaenoyl coenzyme A, n-3 -> Acetyl-CoA + Clupanodonyl CoA + Hydrogen peroxide + H+ + NADH in the peroxisome/glyoxysome. Beta oxidation of long chain fatty acid, encoded by Acox1 and (Hsd17b4 or Ehhadh) and (Scp2 or LOC100753943 or LOC100754813).
- CoA + H2O + NAD+ + O2 + Tetracosapentaenoyl coenzyme A, n-6 -> Acetyl-CoA + Docosa-4,7,10,13,16-pentaenoyl coenzyme A + Hydrogen peroxide + H+ + NADH in the peroxisome/glyoxysome. Beta oxidation of long chain fatty acid, encoded by Acox1 and (Hsd17b4 or Ehhadh) and (Scp2 or LOC100753943 or LOC100754813).
- CoA + Docosa-4,7,10,13,16-pentaenoyl coenzyme A + H2O + NAD+ + NADPH + O2 -> Acetyl-CoA + C20:4-CoA + Hydrogen peroxide + NADH + NADP+ in the peroxisome/glyoxysome. Beta oxidation of long chain fatty acid, encoded by Acox1 and (Hsd17b4 or Ehhadh) and (Scp2 or LOC100753943 or LOC100754813) and Decr2.
- CoA + H2O + NAD+ + O2 + Tetracosahexaenoyl coenzyme A -> Acetyl-CoA + Cervonyl coenzyme A + Hydrogen peroxide + H+ + NADH in the peroxisome/glyoxysome. Beta oxidation of long chain fatty acid, encoded by Acox1 and (Hsd17b4 or Ehhadh) and (Scp2 or LOC100753943 or LOC100754813).
- Cervonyl coenzyme A + CoA + H2O + NAD+ + NADPH + O2 -> Acetyl-CoA + Hydrogen peroxide + NADH + NADP+ + Timnodonyl coenzyme A in the peroxisome/glyoxysome. Beta oxidation of long chain fatty acid, encoded by Acox1 and (Hsd17b4 or Ehhadh) and (Scp2 or LOC100753943 or LOC100754813) and Decr2.
- CoA + H2O + NAD+ + O2 + Timnodonyl coenzyme A -> Acetyl-CoA + C18:5 fatty acyl-coa, derived from C20:5 + Hydrogen peroxide + H+ + NADH in the peroxisome/glyoxysome. Beta oxidation of fatty acid, encoded by Acox1 and (Hsd17b4 or Ehhadh) and (Scp2 or LOC100753943 or LOC100754813).
- C18:5 fatty acyl-coa, derived from C20:5 + CoA + H2O + NAD+ -> Acetyl-CoA + C16:4 fatty acyl-coa, derived from C18:4 + H+ + NADH in the peroxisome/glyoxysome. Beta oxidation of fatty acid, encoded by (Hsd17b4 or Ehhadh) and (Scp2 or LOC100753943 or LOC100754813).
- CoA + H2O + Hexacosanoyl CoA n C260CoA + NAD+ + O2 -> Acetyl-CoA + Hydrogen peroxide + H+ + Lignocericyl coenzyme A + NADH in the peroxisome/glyoxysome. Beta oxidation of long chain fatty acid, encoded by Acox1 and (Hsd17b4 or Ehhadh) and (Scp2 or LOC100753943 or LOC100754813).
- CoA + H2O + NAD+ + O2 + Pristanoyl-CoA; 2,6,10,14-tetramethylpentadecanoyl-CoA -> C13 (trimethyl) fatty acyl-coa + Hydrogen peroxide + H+ + NADH + Propanoyl-CoA in the peroxisome/glyoxysome. Peroxisomal lumped long chain fatty acid oxidation, encoded by Acox3 and (Hsd17b4 or Ehhadh) and (Scp2 or LOC100753943 or LOC100754813) and Decr2.
- C13 (trimethyl) fatty acyl-coa + CoA + H2O + NAD+ + O2 -> Acetyl-CoA + C11 (trimethyl) fatty acyl-coa + Hydrogen peroxide + H+ + NADH in the peroxisome/glyoxysome. Peroxisomal lumped long chain fatty acid oxidation, encoded by Acox3 and (Hsd17b4 or Ehhadh) and (Scp2 or LOC100753943 or LOC100754813) and Decr2.
- C11 (trimethyl) fatty acyl-coa + CoA + H2O + NAD+ + O2 -> 4,8 dimethylnonanoyl-CoA + Hydrogen peroxide + H+ + NADH + Propanoyl-CoA in the peroxisome/glyoxysome. Peroxisomal lumped long chain fatty acid oxidation, encoded by Acox3 and (Hsd17b4 or Ehhadh) and (Scp2 or LOC100753943 or LOC100754813) and Decr2.
- L-Carnitine + 4,8 dimethylnonanoyl-CoA <-> CoA + 4,8 dimethylnonanoyl carnitine in the peroxisome/glyoxysome. Carnitine dimethyl nonanoyl transferase, revsible, peroxisomal, encoded by Crot or Crat.
- L-Carnitine + Propanoyl-CoA <-> CoA + Propionyl-carnitine in the peroxisome/glyoxysome. Carnitine O-aceyltransferase, peroxisomal, encoded by Crat.
- Propionyl-carnitine [peroxisome/glyoxysome] -> Propionyl-carnitine [cytosol]. Transport into the cytosol from peroxisome (carnitine), no gene assigned.
- Propionyl-carnitine [cytosol] -> Propionyl-carnitine [mitochondria]. Transport into the mitochondria from cytosol (carnitine), encoded by Slc25a20.
- CoA + Propionyl-carnitine -> L-Carnitine + Propanoyl-CoA in the mitochondria. Carnitine O-aceyltransferase, mitochondrial, encoded by Crat.
- Formyl-CoA(4-) + H2O -> CoA + Formate + H+ in the cytosol. Formyl coa hydrolase (EC 3.1.2.10), no gene assigned.
- Formate + NAD+ -> CO2 + NADH in the cytosol. Formate dehydrogenase (EC 1.2.1.2), encoded by Aldh1l1.
- Chsterol c + Phosphatidylcholine -> Lysophosphatidylcholine + Cholesterol ester in the extracellular space. Lecithin-cholesterol acyltransferase, encoded by Lcat.
- Diglyceride + H2O -> Rtotal c + H+ + Monoacylglycerol 2 in the extracellular space. Lipase, extracellular, encoded by Lipc.
- H2O + Monoacylglycerol 2 -> R total 2 position + Glycerol + H+ in the extracellular space. Lipase, extracellular, encoded by Lipc.
- H2O + Pristanoyl-CoA; 2,6,10,14-tetramethylpentadecanoyl-CoA -> CoA + H+ + Pristanic acid in the peroxisome/glyoxysome. Peroxisomal acyl-CoA thioesterase, encoded by LOC100773433 or LOC100761464.
- H2O + NAD+ + Pristanal c <-> 2 H+ + NADH + Pristanic acid in the peroxisome/glyoxysome. Long-Chain-Aldehyde Dehydrogenase, no gene assigned.
- (3S)-3-hydroxylinoleoyl-CoA + NAD+ <-> 3-oxolinoleoyl-CoA; 3-oxo-(9Z,12Z)-9,12-Octadecadienoyl CoA + H+ + NADH in the cytosol. RE0512, no gene assigned.
- (3S)-3-hydroxy-cis,cis-palmito-7,10-dienoyl-CoA + NAD+ <-> 3-oxo-cis,cis-7,10-hexadecadienoyl-CoA + H+ + NADH in the cytosol. RE1525, no gene assigned.
- 3(S)-hydroxy-5Z,8Z-tetradecadienoyl-CoA + NAD+ <-> 3-oxo-cis,cis-5,8-tetradecadienoyl-CoA + H+ + NADH in the cytosol. RE1526, no gene assigned.
- (3S)-3-hydroxydodec-cis-6-enoyl-CoA + NAD+ <-> 3-oxolaur-6-cis-enoyl-CoA + H+ + NADH in the cytosol. RE1527, no gene assigned.
- (S)-3-hydroxypalmitoleoyl-CoA + NAD+ <-> 3-oxopalmitoleoyl-CoA + H+ + NADH in the cytosol. RE2908, no gene assigned.
- Cis-(3S)-hydroxytetradec-7-enoyl-CoA + NAD+ <-> 3-oxomyrist-7-enoyl-CoA + H+ + NADH in the cytosol. RE2909, no gene assigned.
- 3(S)-3-hydroxydodecen-(5Z)-oyl-CoA + NAD+ <-> 3-oxolaur-cis-5-enoyl-CoA + H+ + NADH in the cytosol. RE2910, no gene assigned.
- (3S,7R,11R)-phytanate + ATP + CoA <-> 3(S)-phytanoyl-CoA + AMP + Diphosphate in the cytosol. RE3075, no gene assigned.
- (2R,6S,10S)-pristanate + ATP + CoA <-> (2R)-pristanoyl-CoA + AMP + Diphosphate in the cytosol. RE3079, no gene assigned.
- Trans-2-cis,cis,cis-8,11,14-eicosatetraenoyl-CoA + H+ + NADPH <-> Dihomo-gamma-linolenyl coenzyme A + NADP+ in the endoplasmic reticulum. RE3104, no gene assigned.
- 3-oxo-tetracosa-9,12,15,18-all-cis-tetraenoyl-CoA + H+ + NADPH <-> 3(S)-hydroxy-tetracosa-12,15,18,21-all-cis-tetraenoyl-CoA + NADP+ in the endoplasmic reticulum. RE3154, no gene assigned.
- 3(S)-hydroxy-tetracosa-12,15,18,21-all-cis-tetraenoyl-CoA <-> Trans,cis,cis,cis,cis-2,12,15,18,21-tetracosapentaenoyl-CoA + H2O in the endoplasmic reticulum. RE3176, no gene assigned.
- Trans,cis,cis,cis,cis-2,12,15,18,21-tetracosapentaenoyl-CoA + H+ + NADPH <-> All-cis-12,15,18,21-tetracosatetraenoyl-CoA + NADP+ in the endoplasmic reticulum. RE3173, no gene assigned.
- 3(S)-hydroxy-tetracosa-12,15,18,21-all-cis-tetraenoyl-CoA <-> 2-trans-9,12,15,18-all-cis-tetracosapentaenoyl-CoA + H2O in the endoplasmic reticulum. RE3155, no gene assigned.
- 2-trans-9,12,15,18-all-cis-tetracosapentaenoyl-CoA + H+ + NADPH <-> Tetracosa-9,12,15,18-all-cis-tetraenoyl-CoA + NADP+ in the endoplasmic reticulum. RE3150, no gene assigned.
- 24(R),25(R)-varanoyl-CoA; (24R,25R)-3alpha,7alpha,12alpha,24-tetrahydroxy-5beta-cholestan-26-oyl-CoA + NAD+ <-> 3alpha,7alpha,12alpha-Trihydroxy-5beta-24-oxocholestanoyl-CoA + H+ + NADH in the cytosol. RE3250, no gene assigned.
- Arachidonic acid + CoA + H+ -> C20:4-CoA + H2O in the peroxisome/glyoxysome. Palmitoyl-CoA hydrolase Fatty acid elongation in mitochondria EC:3.1.2.22 EC:3.1.2.2, no gene assigned.
- ATP + CoA + Hexadecanoate (n-C16:0) -> AMP + Palmitoyl-CoA (n-C16:0CoA) + Diphosphate in the endoplasmic reticulum. Palmitate:CoA ligase (AMP-forming) Fatty acid metabolism EC:6.2.1.3, no gene assigned.
- L-Carnitine + Palmitoyl-CoA (n-C16:0CoA) <-> CoA + L-Palmitoylcarnitine in the endoplasmic reticulum. Palmitoyl-CoA:L-carnitine O-palmitoyltransferase Fatty acid metabolism EC:2.3.1.21, no gene assigned.
- L-Carnitine + Malonyl CoA <-> Malonyl-Carnitin + CoA in the endoplasmic reticulum. Palmitoyl-CoA:L-carnitine O-palmitoyltransferase Fatty acid metabolism EC:2.3.1.21, no gene assigned.
- Malonyl-Carnitin + CoA -> L-Carnitine + Malonyl CoA in the mitochondria. Palmitoyl-CoA:L-carnitine O-palmitoyltransferase Fatty acid metabolism EC:2.3.1.21, encoded by Crat or Cpt2.
- Malonyl-Carnitin + CoA -> L-Carnitine + Malonyl CoA in the peroxisome/glyoxysome. Palmitoyl-CoA:L-carnitine O-palmitoyltransferase Fatty acid metabolism EC:2.3.1.21, no gene assigned.
- L-Carnitine + Linoleic coenzyme A -> CoA + Linoleyl carnitine in the peroxisome/glyoxysome. Palmitoyl-CoA:L-carnitine O-palmitoyltransferase Fatty acid metabolism EC:2.3.1.21, no gene assigned.
- H+ + Malonyl CoA -> Acetyl-CoA + CO2 in the peroxisome/glyoxysome. Malonyl-CoA Decarboxylase peroxisomal (EC 4.1.1.9), encoded by Mlycd.
- Octanoyl carnitine + CoA -> L-Carnitine + Octanoyl-CoA (n-C8:0CoA) in the mitochondria. Octanoyl-CoA:L-carnitine O-octanoyltransferase EC:2.3.1.137, encoded by Cpt2.
- H2O + Leukotriene C4 ER <-> L-Glutamate + Leukotriene D4 ER in the cytosol. (5-Glutamyl)-peptide:amino-acid 5-glutamyltransferase Arachidonic acid metabolism EC:2.3.2.2 (EC 3.4.19.14), no gene assigned.
- (S)-3-Hydroxydodecanoyl-CoA <-> Trans-Dodec-2-enoyl-CoA + H2O in the mitochondria. Enoyl-CoA hydratase (C12:0) (EC 4.2.1.17, 4.2.1.74), no gene assigned.
- Trans-Dodec-2-enoyl-CoA <-> 3-dodecenoyl CoA in the mitochondria. Dodecenoyl-Coenzyme A delta isomerase, encoded by Eci1 or LOC100773350 or Eci2.
- 3-hydroxyhexadecanoylcoa + NAD+ -> 3-Oxohexadecanoyl-CoA + H+ + NADH in the mitochondria. (S)-3-Hydroxyhexadecanoyl-CoA:NAD+ oxidoreductase Fatty acid elongation in mitochondria / Fatty acid metabolism EC:1.1.1.211 EC:1.1.1.35, no gene assigned.
- 3-Oxohexadecanoyl-CoA + CoA -> Acetyl-CoA + Tetradecanoyl-CoA (n-C14:0CoA) in the mitochondria. Acetyl-CoA C-acyltransferase (C16:0) (EC 2.3.1.9, 2.3.1.16, 2.3.1.155), no gene assigned.
- (S)-3-Hydroxydecanoyl-CoA <-> Trans-Dec-2-enoyl-CoA + H2O in the mitochondria. Enoyl-CoA hydratase (C10:0) (EC 4.2.1.17, 4.2.1.74), no gene assigned.
- ATP + CoA + Hexadecenoate (n-C16:1) -> AMP + Trans-Hexadec-2-enoyl-CoA + Diphosphate in the endoplasmic reticulum. EC:6.2.1.3, no gene assigned.
- ATP + CoA + Octadecenoate (n-C18:1) -> AMP + Octadecenoyl-CoA (n-C18:1CoA) + Diphosphate in the endoplasmic reticulum. EC:6.2.1.3, no gene assigned.
- ATP + CoA + Linoleic acid (all cis C18:2) n-6 -> AMP + Linoleic coenzyme A + Diphosphate in the endoplasmic reticulum. EC:6.2.1.3, no gene assigned.
- L-Carnitine + Linoleic coenzyme A <-> CoA + Linoleyl carnitine in the endoplasmic reticulum. Palmitoyl-CoA:L-carnitine O-palmitoyltransferase Fatty acid metabolism EC:2.3.1.21, no gene assigned.
- ATP + CoA + Alpha-Linolenic acid, C18:3, n-3 -> AMP + Gamma-linolenoyl-CoA + Diphosphate in the endoplasmic reticulum. EC:6.2.1.3, no gene assigned.
- ATP + CoA + Gamma-linolenic acid -> AMP + Gamma-linolenoyl-CoA + Diphosphate in the endoplasmic reticulum. EC:6.2.1.3, no gene assigned.
- Arachidonic acid + ATP + CoA -> AMP + C20:4-CoA + Diphosphate in the endoplasmic reticulum. EC:6.2.1.3 (EC 6.2.1.15), no gene assigned.
- C20:4-CoA + L-Carnitine <-> C20:4 carnitine + CoA in the endoplasmic reticulum. Palmitoyl-CoA:L-carnitine O-palmitoyltransferase Fatty acid metabolism EC:2.3.1.21, no gene assigned.
- ATP + CoA + Hexadecenoate (n-C16:1) -> AMP + Hexadecenoyl-CoA (n-C16:1CoA) + Diphosphate in the endoplasmic reticulum. EC:6.2.1.3, no gene assigned.
- L-Carnitine + Hexadecenoyl-CoA (n-C16:1CoA) <-> CoA + Hexadecenoyl carnitine in the endoplasmic reticulum. Palmitoyl-CoA:L-carnitine O-palmitoyltransferase Fatty acid metabolism EC:2.3.1.21, no gene assigned.
- Electron transfer flavoprotein oxidized + FADH2 -> Electron transfer flavoprotein reduced + FAD in the mitochondria. Electron transfer flavoprotein, encoded by Etfa and Etfb.
- Electron transfer flavoprotein reduced + Ubiquinone-10 -> Electron transfer flavoprotein oxidized + Ubiquinol-10 in the mitochondria. Electron transfer flavoprotein-ubiquinone oxidoreductase, encoded by Etfdh.
- ATP + CoA + Phytanic acid -> AMP + Phytanoyl-CoA(4-) + Diphosphate in the peroxisome/glyoxysome. Phyt fatty acid activation (EC 6.2.1.24), no gene assigned.
- 2-Oxoglutarate + O2 + Phytanoyl-CoA(4-) -> CO2 + 2-Hydroxyphytanoyl-CoA + Succinate in the peroxisome/glyoxysome. Phytanoyl-CoA dioxygenase, peroxisomal (EC 1.14.11.18), encoded by Phyh.
- H2O + Phytanoyl-CoA(4-) -> CoA + H+ + Phytanic acid in the peroxisome/glyoxysome. Peroxisomal acyl-CoA thioesterase, encoded by LOC100761464 or LOC100773433.